Bioinformatic Analysis of the Effect of the Sirtuin Family on Differentiated Thyroid Carcinoma
Bioinformatic Analysis of the Effect of the Sirtuin Family on Differentiated Thyroid Carcinoma. Lijun Yao, et al. Biomed Res Int. 2022;2022:5794118. PMC8818415, F9

The FOXO signaling pathway. SIRTs and coregulated genes are noted in a red circle. Solid arrow represents epicardial activation; dashed arrow represents septal activation; T-shaped arrow represents inhibition.

Possible Homo sapiens genes, matched automatically to the figure's text: CYC1, PTEN, CAD, ATM, ING1
